MNXR193038: reaction in the MetaNetX namespace

Reaction: acetyl-CoA (MNXM1104266) + beta-D-Glc-(1->4)-beta-D-Glc-(1->3)-alpha-D-Gal-diphosphoundecaprenol (MNXM1132305) = 6-O-acetyl-beta-D-Glc-(1->4)-beta-D-Glc-(1->3)-alpha-D-Gal-PP-Und (MNXM1132306) + CoA (MNXM727276)
Mass and charge balanced.
Compounds:
- acetyl-CoA (MNXM1104266; chebi:57288), C23H34N7O17P3S, charge -4, SMILES CC(=O)SCCNC(=O)CCNC(=O)[C@H](O)C(C)(C)COP(=O)([O-])OP(=O)([O-])OC[C@H]1O[C@@H](N2C=NC3=C2N=CN=C3N)[C@H](O)[C@@H]1OP(=O)([O-])[O-]
- beta-D-Glc-(1->4)-beta-D-Glc-(1->3)-alpha-D-Gal-diphosphoundecaprenol (MNXM1132305; metacycM:CPD-23224), C73H120O22P2, charge -2, SMILES C/C=C(/C)CC/C=C(/C)CC/C=C(/C)CC/C=C(/C)CC/C=C(/C)CC/C=C(/C)CC/C=C(/C)CC/C=C(/C)CC/C=C(\C)CC/C=C(\C)CC/C=C(\C)COP(=O)([O-])OP(=O)([O-])O[C@H]1O[C@H](CO)[C@H](O)[C@H](O[C@@H]2O[C@H](CO)[C@@H](O[C@@H]3O[C@H](CO)[C@@H](O)[C@H](O)[C@H]3O)[C@H](O)[C@H]2O)[C@H]1O
- 6-O-acetyl-beta-D-Glc-(1->4)-beta-D-Glc-(1->3)-alpha-D-Gal-PP-Und (MNXM1132306; metacycM:CPD-23225), C75H122O23P2, charge -2, SMILES C/C=C(/C)CC/C=C(/C)CC/C=C(/C)CC/C=C(/C)CC/C=C(/C)CC/C=C(/C)CC/C=C(/C)CC/C=C(/C)CC/C=C(\C)CC/C=C(\C)CC/C=C(\C)COP(=O)([O-])OP(=O)([O-])O[C@H]1O[C@H](CO)[C@H](O)[C@H](O[C@@H]2O[C@H](CO)[C@@H](O[C@@H]3O[C@H](COC(C)=O)[C@@H](O)[C@H](O)[C@H]3O)[C@H](O)[C@H]2O)[C@H]1O
- CoA (MNXM727276; chebi:57287), C21H32N7O16P3S, charge -4, SMILES CC(C)(COP(=O)([O-])OP(=O)([O-])OC[C@H]1O[C@@H](N2C=NC3=C2N=CN=C3N)[C@H](O)[C@@H]1OP(=O)([O-])[O-])[C@@H](O)C(=O)NCCC(=O)NCCS
EC numbers: 2.3.1

The same reaction in each source database:
- MetaCyc RXN-21324: beta-D-Glc-(1->4)-beta-D-Glc-(1->3)-alpha-D-Gal-diphosphoundecaprenol + acetyl-CoA => 6-O-acetyl-beta-D-Glc-(1->4)-beta-D-Glc-(1->3)-alpha-D-Gal-PP-Und + coenzyme A
